EC 3.4.22.32: Stem bromelain (BRENDA) (part 2 of 4)
Reaction: broad specificity for cleavage of proteins, but strong preference for Z-Arg-Arg-/-NHMec amongst small molecule substrates
KM in Ananas comosus: 0.0154 mM for benzyloxycarbonyl-Arg-Arg 4-methylcoumarin 7-amide [Rowan 1988, Rowan 1990a, Rowan 1994]; 0.0831 mM for Benzyloxycarbonyl-Phe-Arg 4-methylcoumarin 7-amide [Rowan 1988, Rowan 1990a]; 0.0097 mM for benzoyl-Phe-Val-Arg 4-methylcoumarin 7-amide [Rowan 1990a]; 0.0153 mM for Benzyloxycarbonyl-Gly-Phe-citrulline 4-methylcoumarin 7-amide [Rowan 1990a]; 1.2 mM for benzoyl-L-Arg amide [Murachi 1970]; 32 mM for benzoyl-L-Arg methyl ester [Murachi 1970]; 84 mM for tosyl-L-Lys ethyl ester [Murachi 1970]; 170 mM for benzoyl-L-Arg ethyl ester [Murachi 1970]; 210 mM for Benzoyl-Gly ethyl ester [Murachi 1970]; 0.53 mM for N-Benzyloxycarbonyl-L-Phe-L-Ser methyl ester [Murachi 1976]; 3.1 mM for benzoyl-L-Arg amide (enzyme form I-1) [Ota 1972]; 6 mM for benzoyl-L-Arg amide (enzyme form II-2) [Ota 1972]; 6.6 mM for benzoyl-L-Arg amide (enzyme form II-1) [Ota 1972]; 9.5 mM for benzoyl-L-Arg amide (enzyme form I-2) [Ota 1972]; pH-dependence of Km [Wharton 1974a]; kinetics of hydrolysis and influence of modifiers of hydrolysis of N-benzoyl-L-Ser methyl ester [Wharton 1974b]; 57 mM for benzoyl-L-Arg ethyl ester (acidic enzyme form) [Minami 1971]; 67 mM for benzoyl-L-Arg amide (acidic enzyme form) [Minami 1971]; 190 mM for benzoyl-L-Arg ethyl ester (enzyme form SB1) [Takahashi 1973]; 200 mM for benzoyl-L-Arg ethyl ester (enzyme form SB2, benzoyl-Gly ethyl ester, enzyme form SB1 and SB2) [Takahashi 1973]; kinetics of reaction of benzofuroxan, a thiol-specific reactivity probe with the enzyme [Shipton 1977]; 0.4 mM for L-Pyroglutamyl-L-Phe-L-Leu 4-nitroanilide (enzyme form F9) [Harrach 1995]; 2.3 mM for L-Pyroglutamyl-L-Phe-L-Leu 4-nitroanilide (enzyme form F4) [Harrach 1995]; 2.42 mM for L-Pyroglutamyl-L-Phe-L-Leu 4-nitroanilide (enzyme form F5) [Harrach 1995]; casein: Km 0.1% [Ko 1990]; 0.003 mM for benzyloxycarbonyl-Phe-Val-Arg-NH-4-methylcoumarin 7-amide (isozyme SBA/b, pH 6.0, 25°C) [Harrach 1998]; 0.0039 mM for benzyloxycarbonyl-Phe-Val-Arg-NH-4-methylcoumarin 7-amide (isozyme SBA/a, pH 6.0, 25°C) [Harrach 1998]; 0.0074 mM for benzyloxycarbonyl-Arg-Arg-NH-4-methylcoumarin 7-amide (isozyme SBA/b, pH 6.0, 25°C) [Harrach 1998]; 0.0081 mM for benzyloxycarbonyl-Arg-Arg-NH-4-methylcoumarin 7-amide (isozyme SBA/a, pH 6.0, 25°C) [Harrach 1998]; 0.0554 mM for benzyloxycarbonyl-Phe-Arg-NH-4-methylcoumarin 7-amide (isozyme SBA/a, pH 6.0, 25°C) [Harrach 1998]; 0.0636 mM for benzyloxycarbonyl-Phe-Arg-NH-4-methylcoumarin 7-amide (isozyme SBA/b, pH 6.0, 25°C) [Harrach 1998]
KM in Ananas comosus: Km-for casein is 1.1 mg/ml for the native enzyme, 2 mg/ml for the enzyme covalently coupled to the CNBr-activated Sepharose and 0.54 mg/ml for enzyme affinity-bound to a Sepharose matrix precoupled with the lactin concanavalin A [Gupta 2006b]; 0.129 mM for casein (native enzyme, at pH 7.0) [Ahmad 2007]; 0.217 mM for casein (native enzyme, in the presence of 5 M urea at pH 7.0) [Ahmad 2007]; 0.221 mM for casein (native enzyme, in the presence of 2 M guanidine-HCl at pH 7.0) [Ahmad 2007]; 2.83 mM for casein (poly(maleic anhydride)-modified enzyme, in 50 mM Tris-HCl buffer, pH 8.0, at 40°C) [Xue 2010]; 4.09 mM for casein (pyromellitic anhydride-modified enzyme, in 50 mM Tris-HCl buffer, pH 8.0, at 40°C) [Xue 2010]; 5.26 mM for casein (native enzyme, in 50 mM Tris-HCl buffer, pH 8.0, at 40°C) [Xue 2010]; 0.04 mM for Bz-Phe-Val-Arg-4-nitroanilide (pH 3.2, 25°C, free SO2 25 mg/l) [Esti 2011]; 0.052 mM for Bz-Phe-Val-Arg-4-nitroanilide (pH 3.2, 25°C, seed 1.2 g/l) [Esti 2011]; 0.056 mM for Bz-Phe-Val-Arg-4-nitroanilide (pH 3.2, 25°C, free SO2 10 mg/l) [Esti 2011]; 0.079 mM for Bz-Phe-Val-Arg-4-nitroanilide (pH 3.2, 25°C, skin 0.99 g/l) [Esti 2011]; 0.0952 mM for Bz-Phe-Val-Arg-4-nitroanilide (pH 3.2, 25°C, seed 0.3 g/l) [Esti 2011]; 0.118 mM for Bz-Phe-Val-Arg-4-nitroanilide (pH 3.2, 25°C, ethanol 0%) [Esti 2011]; 0.152 mM for Bz-Phe-Val-Arg-4-nitroanilide (pH 3.2, 25°C, skin 0.25 g/l) [Esti 2011]; 0.22 mM for Bz-Phe-Val-Arg-4-nitroanilide (pH 3.2, 25°C, gallic 0.02 g/l) [Esti 2011]; 0.25 mM for Bz-Phe-Val-Arg-4-nitroanilide (pH 3.2, 25°C, ethanol 12%) [Esti 2011]; 0.25 mM for Bz-Phe-Val-Arg-4-nitroanilide (pH 3.2, 25°C, without free SO2) [Esti 2011]; 0.25 mM for Bz-Phe-Val-Arg-4-nitroanilide (pH 3.2, 25°C, without gallic) [Esti 2011]; 0.25 mM for Bz-Phe-Val-Arg-4-nitroanilide (pH 3.2, 25°C, without skin) [Esti 2011]; 0.2558 mM for Bz-Phe-Val-Arg-4-nitroanilide (pH 3.2, 25°C, ellagic 0.02 g/l) [Esti 2011]; 0.27 mM for Bz-Phe-Val-Arg-4-nitroanilide (pH 3.2, 25°C, ellagic 0.04 g/l) [Esti 2011]; 0.27 mM for Bz-Phe-Val-Arg-4-nitroanilide (pH 3.2, 25°C, gallic 0.03 g/l) [Esti 2011]; 0.305 mM for Bz-Phe-Val-Arg-4-nitroanilide (pH 3.2, 25°C, ethanol 18%) [Esti 2011]; 0.2497 mM for Bz-Phe-Val-Arg-4-nitroanilide (free enzyme, at pH 3.2 and 25°C) [Ilaria 2012]; 0.03919 mM for Bz-Phe-Val-Arg-4-nitroanilide (chitosan-immobilized enzyme, at pH 3.2 and 25°C) [Esti 2015]; 0.0495 mM for Bz-Phe-Val-Arg-4-nitroanilide (chitosan-immobilized enzyme, in the presence of 12% (v/v) ethanol, at pH 3.2 and 25°C) [Esti 2015]
KM in Ananas comosus: 0.05731 mM for Bz-Phe-Val-Arg-4-nitroanilide (chitosan-immobilized enzyme, in the presence of 18% (v/v) ethanol, at pH 3.2 and 25°C) [Esti 2015]; 0.118 mM for Bz-Phe-Val-Arg-4-nitroanilide (free enzyme, at pH 3.2 and 25°C) [Esti 2015]; 0.25 mM for Bz-Phe-Val-Arg-4-nitroanilide (free enzyme, in the presence of 12% (v/v) ethanol, at pH 3.2 and 25°C) [Esti 2015]; 0.305 mM for Bz-Phe-Val-Arg-4-nitroanilide (free enzyme, in the presence of 18% (v/v) ethanol, at pH 3.2 and 25°C) [Esti 2015]; 0.249 mM for benzyl-Phe-Val-Arg-4-nitroanilide (tartaric buffer containing 12% ethanol, pH 3.2, 25°C, stem bromelain) [Esti 2013]
kcat in Ananas comosus: 0.13 s-1 for Benzyloxycarbonyl-Phe-Arg 4-methylcoumarin 7-amide [Rowan 1988, Rowan 1990a]; 27 s-1 for benzyloxycarbonyl-Arg-Arg 4-methylcoumarin 7-amide [Rowan 1988, Rowan 1990a, Rowan 1994]; 0.12 s-1 for Benzyloxycarbonyl-Gly-Phe-citrulline 4-methylcoumarin 7-amide [Rowan 1990a]; 0.893 s-1 for benzoyl-Phe-Val-Arg 4-methylcoumarin 7-amide [Rowan 1990a]; 0.0035 s-1 for benzoyl-L-Arg amide [Murachi 1970]; 0.035 s-1 for Tosyl-L-Lys methyl ester [Murachi 1970]; 0.11 s-1 for benzoyl-L-Arg methyl ester [Murachi 1970]; 0.36 s-1 for Benzoyl-Gly ethyl ester [Murachi 1970]; 0.5 s-1 for benzoyl-L-Arg ethyl ester [Murachi 1970]; 0.55 s-1 for acetyl-Gly ethyl ester [Murachi 1970]; 3.4 s-1 for N-Benzyloxycarbonyl-L-Phe-L-Ser methyl ester [Murachi 1976]; 0.0039 s-1 for benzoyl-L-Arg amide (enzyme form I-2) [Ota 1972]; 0.0046 s-1 for benzoyl-L-Arg amide (enzyme form I-1) [Ota 1972]; 0.018 s-1 for benzoyl-L-Arg amide (enzyme form II-2) [Ota 1972]; 0.027 s-1 for benzoyl-L-Arg amide (enzyme form II-1) [Ota 1972]; 0.87 s-1 for L-Pyroglutamyl-L-Phe-L-Leu 4-nitroanilide (enzyme form F4) [Ota 1972]; 0.4 s-1 for benzyloxycarbonyl-L-Tyr 4-nitrophenyl ester (bromelain A) [Silverstein 1975]; 0.44 s-1 for benzyloxycarbonyl-L-Tyr 4-nitrophenyl ester (bromelain B) [Silverstein 1975]; 1.4-1.5 s-1 for Benzyloxycarbonyl-L-Asn 4-nitrophenyl ester [Silverstein 1975]; 1.75 s-1 for Benzyloxycarbonyl-Gly 4-nitrophenyl ester (bromelain A) [Silverstein 1975]; 2.5 s-1 for benzyloxycarbonyl-L-Ala 4-nitrophenyl ester (bromelain A) [Silverstein 1975]; 3.35 s-1 for Benzyloxycarbonyl-Gly 4-nitrophenyl ester (bromelain A) [Silverstein 1975]; 7.4 s-1 for benzyloxycarbonyl-L-Lys 4-nitrophenyl ester (bromelain A) [Silverstein 1975]; 8.3 s-1 for benzyloxycarbonyl-L-Ala 4-nitrophenyl ester (bromelain B) [Silverstein 1975]; 9.8 s-1 for benzyloxycarbonyl-L-Lys 4-nitrophenyl ester (bromelain B) [Silverstein 1975]; 0.21 s-1 for Benzoyl-Gly ethyl ester (enzyme form SB1) [Takahashi 1973]; 0.24 s-1 for Benzoyl-Gly ethyl ester (enzyme form SB2) [Takahashi 1973]; 0.39 s-1 for benzoyl-L-Arg ethyl ester (enzyme form SB2) [Takahashi 1973]; 0.42 s-1 for benzoyl-L-Arg ethyl ester (enzyme form SB1) [Takahashi 1973]; 0.68 s-1 for L-Pyroglutamyl-L-Phe-L-Leu 4-nitroanilide (enzyme form F5) [Harrach 1995]; 3.94 s-1 for L-Pyroglutamyl-L-Phe-L-Leu 4-nitroanilide (enzyme form F9) [Harrach 1995]; 0.024 s-1 for benzyloxycarbonyl-Arg-Arg-NH-4-methylcoumarin 7-amide (isozyme SBA/a, pH 6.0, 25°C) [Harrach 1998]
kcat in Ananas comosus: 0.04 s-1 for benzyloxycarbonyl-Arg-Arg-NH-4-methylcoumarin 7-amide (isozyme SBA/b, pH 6.0, 25°C) [Harrach 1998]; 0.49 s-1 for benzyloxycarbonyl-Phe-Arg-NH-4-methylcoumarin 7-amide (isozyme SBA/a, pH 6.0, 25°C) [Harrach 1998]; 0.56 s-1 for benzyloxycarbonyl-Phe-Arg-NH-4-methylcoumarin 7-amide (isozyme SBA/b, pH 6.0, 25°C) [Harrach 1998]; 5.1 s-1 for benzyloxycarbonyl-Phe-Val-Arg-NH-4-methylcoumarin 7-amide (isozyme SBA/a, pH 6.0, 25°C) [Harrach 1998]; 6.08 s-1 for benzyloxycarbonyl-Phe-Arg-NH-4-methylcoumarin 7-amide (isozyme SBA/b, pH 6.0, 25°C) [Harrach 1998]; 6.4 s-1 for benzyloxycarbonyl-Phe-Val-Arg-NH-4-methylcoumarin 7-amide (isozyme SBA/b, pH 6.0, 25°C) [Harrach 1998]; 0.41 s-1 for casein (native enzyme, at pH 7.0) [Ahmad 2007]; 0.97 s-1 for casein (native enzyme, in the presence of 5 M urea at pH 7.0) [Ahmad 2007]; 0.99 s-1 for casein (native enzyme, in the presence of 2 M guanidine-HCl at pH 7.0) [Ahmad 2007]; 11.72 s-1 for casein (native enzyme, at pH 7.0) [Ahmad 2007]; 17.33 s-1 for casein (native enzyme, in the presence of 5 M urea at pH 7.0) [Ahmad 2007]; 18.08 s-1 for casein (native enzyme, in the presence of 2 M guanidine-HCl at pH 7.0) [Ahmad 2007]; 0.39 s-1 for Bz-Phe-Val-Arg-4-nitroanilide (pH 3.2, 25°C, free SO2 25 mg/l) [Esti 2011]; 0.96 s-1 for Bz-Phe-Val-Arg-4-nitroanilide (pH 3.2, 25°C, free SO2 10 mg/l) [Esti 2011]; 4.32 s-1 for Bz-Phe-Val-Arg-4-nitroanilide (pH 3.2, 25°C, seed 1.2 g/l) [Esti 2011]; 6.31 s-1 for Bz-Phe-Val-Arg-4-nitroanilide (pH 3.2, 25°C, skin 0.99 g/l) [Esti 2011]; 6.55 s-1 for Bz-Phe-Val-Arg-4-nitroanilide (pH 3.2, 25°C, seed 0.3 g/l) [Esti 2011]; 8.44 s-1 for Bz-Phe-Val-Arg-4-nitroanilide (pH 3.2, 25°C, skin 0.25 g/l) [Esti 2011]; 16.94 s-1 for Bz-Phe-Val-Arg-4-nitroanilide (pH 3.2, 25°C, gallic 0.03 g/l) [Esti 2011]; 18.33 s-1 for Bz-Phe-Val-Arg-4-nitroanilide (pH 3.2, 25°C, ellagic 0.04 g/l) [Esti 2011]; 18.35 s-1 for Bz-Phe-Val-Arg-4-nitroanilide (pH 3.2, 25°C, gallic 0.02 g/l) [Esti 2011]; 19.23 s-1 for Bz-Phe-Val-Arg-4-nitroanilide (pH 3.2, 25°C, ellagic 0.02 g/l) [Esti 2011]; 19.43 s-1 for Bz-Phe-Val-Arg-4-nitroanilide (pH 3.2, 25°C, ethanol 0%) [Esti 2011]; 20.03 s-1 for Bz-Phe-Val-Arg-4-nitroanilide (pH 3.2, 25°C, ethanol 12%) [Esti 2011]; 20.03 s-1 for Bz-Phe-Val-Arg-4-nitroanilide (pH 3.2, 25°C, without free SO2) [Esti 2011]; 20.03 s-1 for Bz-Phe-Val-Arg-4-nitroanilide (pH 3.2, 25°C, without gallic) [Esti 2011]; 20.03 s-1 for Bz-Phe-Val-Arg-4-nitroanilide (pH 3.2, 25°C, without skin) [Esti 2011]
kcat in Ananas comosus: 21.45 s-1 for Bz-Phe-Val-Arg-4-nitroanilide (pH 3.2, 25°C, ethanol 18%) [Esti 2011]; 20.03 s-1 for Bz-Phe-Val-Arg-4-nitroanilide (free enzyme, at pH 3.2 and 25°C) [Ilaria 2012]; 0.29 s-1 for Bz-Phe-Val-Arg-4-nitroanilide (chitosan-immobilized enzyme, in the presence of 12% (v/v) ethanol, at pH 3.2 and 25°C) [Esti 2015]; 0.399 s-1 for Bz-Phe-Val-Arg-4-nitroanilide (chitosan-immobilized enzyme, in the presence of 18% (v/v) ethanol, at pH 3.2 and 25°C) [Esti 2015]; 0.461 s-1 for Bz-Phe-Val-Arg-4-nitroanilide (chitosan-immobilized enzyme, at pH 3.2 and 25°C) [Esti 2015]; 19.44 s-1 for Bz-Phe-Val-Arg-4-nitroanilide (free enzyme, at pH 3.2 and 25°C) [Esti 2015]; 20.03 s-1 for Bz-Phe-Val-Arg-4-nitroanilide (free enzyme, in the presence of 12% (v/v) ethanol, at pH 3.2 and 25°C) [Esti 2015]; 21.45 s-1 for Bz-Phe-Val-Arg-4-nitroanilide (free enzyme, in the presence of 18% (v/v) ethanol, at pH 3.2 and 25°C) [Esti 2015]; 20 s-1 for benzyl-Phe-Val-Arg-4-nitroanilide (tartaric buffer containing 12% ethanol, pH 3.2, 25°C, stem bromelain) [Esti 2013]
Specific activity in Ananas comosus: assay methods [Rowan 1994, Murachi 1970]; 0.62 µmol/min/mg (purified enzyme, substrate casein) [Rasheedi 2003]; activity of glycosylated and deglycosylated enzyme at different temperatures and pH 7.0, and at different pH-values and 37°C [Khan 2003]; 0.17 µmol/min/mg (partially purified enzyme, 37°C, pH 6.5) [Harrach 1998]; 432.98 µmol/min/mg (extracted stem bromelain, pH 6.0, 37°C, with substrate casein) [Sao Paulo Barretto Miranda 2017]; 859.44 µmol/min/mg (extracted leaf bromelain, pH 6.0, 37°C, with substrate casein) [Sao Paulo Barretto Miranda 2017]
Function in Ananas comosus: physiological function (bromelain increases expression of p53 as well as Bax in mouse skin papillomas, at the same time, bromelain decreases the activity of cell survival regulators such as Akt and Erk thus promoting apoptotic cell death in tumors. Bromelain reduces CD44 on the surface of mouse and human tumor cells accompanied by diminished cancer cell invasion and substrate attachment as well as by attenuation of de novo protein synthesis. Bromelain can stimulate the innate immune system by activating neutrophils to produce reactive oxygen species) [Chobotova 2010]; physiological function (bromelain decreases neutrophil interactions with P-selectin in vitro by proteolytic cleavage of P-selectin glycoprotein ligand-1) [Banks 2013]; physiological function (chelating potential of stem bromelain for combating lead toxicity and oxidative stress, protective efficacy of stem bromelain against lead-induced toxicity in male Wistar rats, overview. Co-administration of stem bromelain with lead markedly reduces the lead accumulation in the kidney and spleen. The treatment of stem bromelain also reduces the serum malonaldehyde levels in the group exposed to lower dose of lead and serum triglyceride level in the group exposed to higher dose of lead. The lead-induced modulated levels of serum ALT and AST are also alleviated by bromelain treatment) [Al-Otaibi 2015]; physiological function the highest anti-proliferation of the freeze-dried and the spray-dried bromelain versus A549 cells are observed with IC50 values of 0.0183 and 0.0264 mg/ml, respectively. For apoptotic induction, the highest activity of the freeze-dried and the spray-dried bromelain is observed on KB (7.53%) and A549 (6.29%) cell lines, respectively. Stem bromelain exhibits apoptotic induction activity on DU145, HT-29, A549, KB, HeLa, and HuTu-80 cells, but not on Hep-G2 cells [Manosroi 2017]; comparative structural analysis of fruit and stem bromelain from Ananas comosus, structure homology modelling, model domain organisation, overview. The proteolytic fraction of pineapple stem is termed stem bromelain, while the one presents in the fruit is known as fruit bromelain (EC 3.4.22.33). NCBI conserved domain analysis reveals two domains of fruit and stem bromelain: cathepsin propeptide inhibitor (I29) and peptidase C1 [Ramli 2018]; three-dimensional structure homology modelling of stem bromelain using the procaricain enzyme structure as template, overview [Tap 2016]; analysis of of macromolecular crowding on stem bromelain, i.e. effects of dextran (D70) and polyethylene glycol (P12 and P20) on native bromelain structure, by combining the results of absorption, circular dichroism, fluorescence and activity studies, detailed overview. The overall effect of the crowders on the enzyme is destabilization and deactivation. Molecular docking simulation of bromelain with PEG and dextran [Bhakuni 2019]
Function in Ananas comosus: physiological function (antiproliferative effect of bromelain from different tissues against B16F10 murine melanoma cells, overview) [Sao Paulo Barretto Miranda 2017]; effects of bromelain on the pro-wound healing activities and the regenerative properties of mesenchymal stem cells, overview. The combination of bromelain and dexamethasone sodium phosphate induces a great activation of mesenchymal stem cells with an increase in hyaluronan and collagen production and antiinflammatory cytokines release, real-time polymerase chain reaction analysis of extracellular matrix proteins and remodeling enzymes in human mesenchymal stem cells, overview [Ghensi 2019]
Source tissue in Ananas comosus: stem [Rowan 1988, Rowan 1990a, Rowan 1994, Murachi 1970, Murachi 1976, Heinrikson 1976, Ritonja 1989, Ota 1972, Ota 1985, Rowan 1990b, Arroyo-Reyna 1995, Goto 1976, Silverstein 1975, Wharton 1974a, Wharton 1974b, Minami 1971, Murachi 1975, Takahashi 1973, Carey 1983, Gray 1984, Shipton 1977, Shipton 1976, Bobb 1972, Lenarcic 1992, Dickson 1992]; stem [Harrach 1995, Suh 1992, Ko 1990, Goto 1980, Rasheedi 2003, Hatano 2002, Haq 2002, Hatano 1998, Khan 2003, Gaspani 2002, Gupta 2006a, Ahmad 2006a, Gupta 2006b, Rowan 2004, Hale 2004, Haq 2005, Juhasz 2008, Grabovac 2006, Ahmad 2006b, Gupta 2007, Baez 2007, Khatoon 2007, Bhattacharya 2009, Bhui 2009, Fitzhugh 2008]; stem [Secor 2008, Ferreira 2011, Ilaria 2012, Pavan 2012, Esti 2015, Rani 2015, Lopez-Garcia 2012, George 2014, Banks 2013, Al-Otaibi 2015, Misran 2019, Manosroi 2017, Ramli 2018, Tap 2016, Bhakuni 2019, Sao Paulo Barretto Miranda 2017, Ghensi 2019, Kumar 2017]; stem (crude bromelain extract) [Harrach 1998]; commercial preparation [Secor 2008, Kumar 2017]; stem (mature) [Secor 2009]; determination of bromelain protease activity in different tissues of pineapple of the Morris variety, overview. The flesh of the pineapple fruit is the largest portion of tissue, followed by peel, core, stem, and crown [Misran 2019]; leaf [Sao Paulo Barretto Miranda 2017]; analysis of bromelain activity in different Ananas comosus parts and tissues, overview [Sao Paulo Barretto Miranda 2017]
Post-translational modification in Ananas comosus: glycoprotein [Rowan 1994]; glycoprotein (carbohydrate content: 4.3% (enzyme form SBB1), 3.6% (enzyme form SBB2), 3.5% (enzyme form SBB3), 8.2% (enzyme form SBA), enzyme form SBB4 and SBB5 contain no carbohydrate) [Ota 1985]; glycoprotein (carbohydrate composition: molar ratio of mannose:xylose:fucose is 2.43:1.0:1.01 (enzyme form SB1), 2.55:1.17:0.92 (enzyme form SB2)) [Takahashi 1973]; glycoprotein (neutral sugar content: 4.89% (enzyme form SB1), 5.24% (enzyme form SB2)) [Takahashi 1973]; glycoprotein (enzyme form F4 and F5 contain fucose, N-acetylglucosamine, xylose and mannose in the ratio of 1.0:2.0:1.0:2.0, but only 50% of the proteins seem to be glycosylated, enzyme form F9 is unglycosylated) [Harrach 1995]; glycoprotein (N-glycosylated enzyme, glycosylation stabilizes the enzyme) [Rasheedi 2003]; glycoprotein (glycosylation stabilizes the enzyme, enzyme contains a single hetero-oligosaccharide unit per molecule, deglycosylated enzyme shows decreased activity) [Khan 2003]; glycoprotein (both isozymes are highly glycosylated, isozyme SBA/a is about 2fold more glycosylated than isozyme SBA/b, glycoslyation composition) [Harrach 1998]; glycoprotein (contains a single oligosaccharide chain attached to the polypeptide) [Gupta 2006b]
Subunits in Ananas comosus: x * 26000, Ananas comosus, SDS-PAGE [Rowan 1988]; x * 27000, Ananas comosus, enzyme forms SBB 1-3, SDS-PAGE [Ota 1985]; x * 23000, Ananas comosus, enzyme forms SBB 4 and 5, SBA [Ota 1985]; x * 35000, Ananas comosus, bromelain A, SDS-PAGE [Silverstein 1975]; monomer (1 * 28500, Ananas comosus, SDS-PAGE) [Wharton 1974a]; x * 25600, Ananas comosus, enzyme forms SB1 and SB2, SDS-PAGE [Takahashi 1973]; x * 23000, Ananas comosus, SDS-PAGE, 2 chains of MW 15000 and 8500 upon reduction with HS(CH2)2OH [Bobb 1972]; monomer (1 * 37000, Ananas comosus) [Suh 1992]; monomer (1 * 23550-27900, isozyme SBA/a, mass spectroscopy and SDS-PAGE, 1 * 23560-27800, isozyme SBA/b, mass spectroscopy and SDS-PAGE) [Harrach 1998]; x * 36000, recombinant enzyme, SDS-PAGE [George 2014]; x * 57000, His-tagged recombinant enzyme, SDS-PAGE [George 2014]; 23400-35730, stem bromelain, SDS-PAGE [Ramli 2018]; comparative structural analysis of fruit and stem bromelain from Ananas comosus [Ramli 2018]; secondary and tertiary structure prediction from sequence with UniProt ID F1KD58, overview [Tap 2016]

References:
[Rowan 1988] Rowan, A.D.; Buttle, D.J.; Barrett, A.J. Ananain: a novel cysteine proteinase found in pineapple stem (1988), Arch. Biochem. Biophys., 267, 262-270.
[Rowan 1990a] Rowan, A.D.; Buttle, D.J.; Barrett, A.J. The cysteine proteinases of the pineapple plant (1990), Biochem. J., 266, 869-875.
[Rowan 1994] Rowan, A.D.; Buttle, D.J. Pineapple cysteine endopeptidases (1994), Methods Enzymol., 244, 555-568.
[Murachi 1970] Murachi, T. Bromelain enzymes (1970), Methods Enzymol., 19, 273-284.
[Murachi 1976] Murachi, T. Bromelain enzymes (1976), Methods Enzymol., 45, 475-485.
[Heinrikson 1976] Heinrikson, R.L.; Kezdy, F.J. Acidic cysteine protease inhibitors from pineapple stem (1976), Methods Enzymol., 45, 740-751.
[Ritonja 1989] Ritonja, A.; Rowan, A.D.; Buttle, D.J.; Rawlings, N.D.; Turk, V.; Barrett, A.J. Stem bromelain: amino acid sequence and implications for weak binding of cystatin (1989), FEBS Lett., 247, 419-424.
[Ota 1972] Ota, S.; Horie, K.; Hagino, F.; Hashimoto, C.; Date, H. Fractionation and some properties of the proteolytically active components of bromelains in the stem and the fruit of the pineapple plant (1972), J. Biochem., 71, 817-830.
[Ota 1985] Ota, S.; Muta, E.; Katahira, Y.; Okamoto, Y. Reinvestigation of fractionation and some properties of the proteolytically active components of stem and fruit bromelains (1985), J. Biochem., 98, 219-228.
[Rowan 1990b] Rowan, A.D.; Brzin, J.; Buttle, D.J.; Barrett, A.J. Inhibition of cysteine proteinases by a protein inhibitor from potato (1990), FEBS Lett., 269, 328-330.
[Arroyo-Reyna 1995] Arroyo-Reyna, A.; Hernandez-Arana, A. The thermal denaturation of stem bromelain is consistent with an irreversible two-state model (1995), Biochim. Biophys. Acta, 1248, 123-128.
[Goto 1976] Goto, K.; Murachi, T.; Takahashi, N. Structural studies on stem bromelain isolation, characterization and alignment of the cyanogen bromide fragments (1976), FEBS Lett., 62, 93-95.
[Silverstein 1975] Silverstein, R.M.; Kezdy, F.J. Characterization of the pineapple stem proteases (bromelains) (1975), Arch. Biochem. Biophys., 167, 678-686.
[Wharton 1974a] Wharton, C.W. The structure and mechanism of stem bromelain. Evaluation of the homogeneity of purified stem bromelain, determination of the molecular weight and kinetic analysis of the bromelain-catalysed hydrolysis of N-benzyloxycarbonyl-L-phenylalanyl-L-serine methyl ester (1974), Biochem. J., 143, 575-586.
[Wharton 1974b] Wharton, C.W.; Cornish-Bowden, A.; Brocklehurst, K.; Crook, E.M. Kinetics of the hydrolysis of N-benzoyl-L-serine methyl ester catalysed by bromelain and by papain. Analysis of modifier mechanisms by lattice nomography, computational methods of parameter evaluation for substrate-activated catalyses and consequences of postulated non-productive binding in bromelain- and papain-catalysed hydrolyses (1974), Biochem. J., 141, 365-381.
[Minami 1971] Minami, Y.; Doi, E.; Hata, T. Fractionation, purification, and some properties of proteolytic enzymes from stem bromelain (1971), Agric. Biol. Chem., 35, 1419-1430.
[Murachi 1975] Murachi, T.; Tsudzuki, T.; Okumura, K. Photosensitized inactivation of stem bromelain. Oxidation of histidine, methionine, and tryptophan residues (1975), Biochemistry, 14, 249-255.
[Takahashi 1973] Takahashi, N.; Yasuda, Y.; Goto, K.; Miyake, T.; Murachi, T. Multiple molecular forms of stem bromelain. Isolation and characterization of two closely related components, SB1 and SB2 (1973), J. Biochem., 74, 355-373.
[Carey 1983] Carey, P.R.; Ozaki, Y.; Storer, A.C. Comparison of the substrate conformations in the active sites of papain, chymopapain, ficin and bromelain by resonance Raman spectroscopy (1983), Biochem. Biophys. Res. Commun., 117, 725-731.
[Gray 1984] Gray, C.J.; Boukouvalas, J.; Szawelski, R.J.; Wharton, C.W. Benzyloxycarbonylphenylalanylcitrulline p-nitroanilide as a substrate for papain and other plant cysteine proteinases (1984), Biochem. J., 219, 325-328.
[Shipton 1977] Shipton, M.; Brocklehurst, K. Benzofuroxan as a thiol-specific reactivity probe. Kinetics of its reactions with papain, ficin, bromelain and low-molecular-weight thiols (1977), Biochem. J., 167, 799-810.
[Shipton 1976] Shipton, M.; Stuchbury, T.; Brocklehurst, K. 4-Chloro-7-nitrobenzo-2-oxa-1,3-diazole as a reactivity probe for the investigation of the thiol proteinases. evidence that ficin and bromelain may lack carboxyl groups conformationally equivalent to that of aspartic acid-158 of papain (1976), Biochem. J., 159, 235-244.
[Bobb 1972] Bobb, D. Isolation of stem bromelain by affinity chromatography and its partial characterization by gel electrophoresis (1972), Prep. Biochem., 2, 347-354.
[Lenarcic 1992] Lenarcic, B.; Ritonja, A.; Turk, B.; Dolenc, I.; Turk, V. Characterization and structure of pineapple stem inhibitor of cysteine proteinases (1992), Biol. Chem. Hoppe-Seyler, 373, 459-464.
[Dickson 1992] Dickson, S.R.; Bickerstaff, G.F. Properties of immobilized bromelain (1992), Biochem. Soc. Trans., 20, 23S.
[Harrach 1995] Harrach, T.; Eckert, K.; Schulze-Forster, K.; Nuck, R.; Grunow, D.; Maurer, H.R. Isolation and partial characterization of basic proteinases from stem bromelain (1995), J. Protein Chem., 14, 41-52.
[Suh 1992] Suh, H.J.; Lee, H.; Cho, H.Y.; Yang, H.C. Purification and characterization of bromelain isolated from pineapple (1992), Han'guk Nonghwa Hakhoechi, 35, 300-307.
[Ko 1990] Ko, Y.H.; Kang, Y.J. Isolation and partial characterization of proteolytic enzymes from stems of pineapples cultivated in Cheju Island (1990), Nonmunjip-Cheju Taehakkyo, Chayon Kwahakpyon, 31, 137-142.
[Goto 1980] Goto, K.; Takahashi, N.; Murachi, T. Structural studies on stem bromelain. Cyanogen bromide cleavage and amino acid sequence of carboxyl-terminal half of the molecule (1980), Int. J. Pept. Protein Res., 15, 335-341.
[Rasheedi 2003] Rasheedi, S.; Haq, S.K.; Khan, R.H. Guanidine hydrochloride denaturation of glycosylated and deglycosylated stem bromelain (2003), Biochemistry, 68, 1097-1100.
[Hatano 2002] Hatano, K.; Sawano, Y.; Tanokura, M. Structure-function relationship of bromelain isoinhibitors from pineapple stem (2002), Biol. Chem., 383, 1151-1156.
[Haq 2002] Haq, S.K.; Rasheedi, S.; Khan, R.H. Characterization of a partially folded intermediate of stem bromelain at low pH (2002), Eur. J. Biochem., 269, 47-52.
[Hatano 1998] Hatano, K.; Tanokura, M.; Takahashi, K. The amino acid sequences of isoforms of the bromelain inhibitor from pineapple stem (1998), J. Biochem., 124, 457-461.
[Khan 2003] Khan, R.H.; Rasheedi, S.; Haq, S.K. Effect of pH, temperature and alcohols on the stability of glycosylated and deglycosylated stem bromelain (2003), J. Biosci., 28, 709-714.
[Harrach 1998] Harrach, T.; Eckert, K.; Maurer, H.R.; Machleidt, I.; Machleidt, W.; Nuck, R. Isolation and characterization of two forms of an acidic bromelain stem proteinase (1998), J. Protein Chem., 17, 351-361.
[Gaspani 2002] Gaspani, L.; Limiroli, E.; Ferrario, P.; Bianchi, M. In vivo and in vitro effects of bromelain on PGE2 and SP concentrations in the inflammatory exudate in rats (2002), Pharmacology, 65, 83-86.
[Gupta 2006a] Gupta, P.; Saleemuddin, M.; Khan, R.H. Hydrophobic interactions are the prevalent force in bromelain:Fab complex (2006), Biochemistry, 71, S31-S37.
[Ahmad 2006a] Ahmad, B.; Ansari, M.A.; Sen, P.; Khan, R.H. Low versus high molecular weight poly(ethylene glycol)-induced states of stem bromelain at low pH: stabilization of molten globule and unfolded states (2006), Biopolymers, 81, 350-359.
[Gupta 2006b] Gupta, P.; Saleemuddin, M. Bioaffinity based oriented immobilization of stem bromelain (2006), Biotechnol. Lett., 28, 917-922.
[Rowan 2004] Rowan, A.D. Stem bromelain (2004), Handbook of proteolytic enzymes (Barrett, A. J. , Rawlings, N. D. , Woessner, J. F. , eds. ) Academic Press, 2, 1136-1137.
[Hale 2004] Hale, L.P. Proteolytic activity and immunogenicity of oral bromelain within the gastrointestinal tract of mice (2004), Int. Immunopharmacol., 4, 255-264.
[Haq 2005] Haq, S.K.; Rasheedi, S.; Sharma, P.; Ahmad, B.; Khan, R.H. Influence of salts and alcohols on the conformation of partially folded intermediate of stem bromelain at low pH (2005), Int. J. Biochem. Cell Biol., 37, 361-374.
[Juhasz 2008] Juhasz, B.; Thirunavukkarasu, M.; Pant, R.; Zhan, L.; Penumathsa, S.V.; Secor, E.R.; Srivastava, S.; Raychaudhuri, U.; Menon, V.P.; Otani, H.; Thrall, R.S.; Maulik, N. Bromelain induces cardioprotection against ischemia-reperfusion injury through Akt/FOXO pathway in rat myocardium (2008), Am. J. Physiol. Heart Circ. Physiol., 294, H1365-H1370.
[Grabovac 2006] Grabovac, V.; Bernkop-Schnuerch, A. Improvement of the intestinal membrane permeability of low molecular weight heparin by complexation with stem bromelain (2006), Int. J. Pharm., 326, 153-159.
[Ahmad 2006b] Ahmad, B.; Khan, R.H. Studies on the acid unfolded and molten globule states of catalytically active stem bromelain: A comparison with catalytically inactive form (2006), J. Biochem., 140, 501-508.
[Ahmad 2007] Ahmad, B.; Shamim, T.A.; Haq, S.K.; Khan, R.H. Identification and characterization of functional intermediates of stem bromelain during urea and guanidine hydrochloride unfolding (2007), J. Biochem., 141, 251-259.
[Gupta 2007] Gupta, P.; Maqbool, T.; Saleemuddin, M. Oriented immobilization of stem bromelain via the lone histidine on a metal affinity support (2007), J. Mol. Catal. B, 45, 78-83.
[Baez 2007] Baez, R.; Lopes, M.T.; Salas, C.E.; Hernandez, M. In vivo antitumoral activity of stem pineapple (Ananas comosus) bromelain (2007), Planta Med., 73, 1377-1383.
[Khatoon 2007] Khatoon, H.; Younus, H.; Saleemuddin, M. Stem bromelain: an enzyme that naturally facilitates oriented immobilization (2007), Protein Pept. Lett., 14, 233-236.
[Bhattacharya 2009] Bhattacharya, R.; Bhattacharyya, D. Resistance of bromelain to SDS binding (2009), Biochim. Biophys. Acta, 1794, 698-708.
[Bhui 2009] Bhui, K.; Prasad, S.; George, J.; Shukla, Y. Bromelain inhibits COX-2 expression by blocking the activation of MAPK regulated NF-kappa B against skin tumor-initiation triggering mitochondrial death pathway (2009), Cancer Lett., 282, 167-176.
[Fitzhugh 2008] Fitzhugh, D.J.; Shan, S.; Dewhirst, M.W.; Hale, L.P. Bromelain treatment decreases neutrophil migration to sites of inflammation (2008), Clin. Immunol., 128, 66-74.
[Secor 2008] Secor, E.R.; Carson, W.F.; Singh, A.; Pensa, M.; Guernsey, L.A.; Schramm, C.M.; Thrall, R.S. Oral bromelain attenuates inflammation in an ovalbumin-induced murine model of asthma (2008), Evid. Based. Complement Alternat. Med., 5, 61-69.
[Secor 2009] Secor, E.R.; Singh, A.; Guernsey, L.A.; McNamara, J.T.; Zhan, L.; Maulik, N.; Thrall, R.S. Bromelain treatment reduces CD25 expression on activated CD4+ T cells in vitro (2009), Int. Immunopharmacol., 9, 340-346.
[Chobotova 2010] Chobotova, K.; Vernallis, A.B.; Majid, F.A. Bromelain's activity and potential as an anti-cancer agent: Current evidence and perspectives (2010), Cancer Lett., 290, 148-156.
[Xue 2010] Xue, Y.; Wu, C.; Branford-White, C.; Ning, X.; Nie, H.; Zhu, L. Chemical modification of stem bromelain with anhydride groups to enhance its stability and catalytic activity (2010), J. Mol. Catal. B, 63, 188-193.
[Ferreira 2011] Ferreira, J.; Bresolin, L.; Silveira, E.; Tambourgi, E. Purification of bromelain from ananas comosus by PEG/phosphate ATPS (2011), Chem. Eng. Transact., 24, 931-936.
[Esti 2011] Esti, M.; Benucci, I.; Liburdi, K.; Garzillo, A.M. Effect of wine inhibitors on free pineapple stem bromelain activity in a model wine system (2011), J. Agric. Food Chem., 59, 3391-3397.
[Ilaria 2012] Ilaria, B.; Marco, E.; Katia, L.; Maria Vittoria, G.A. Pineapple stem bromelain immobilized on different supports: catalytic properties in model wine (2012), Biotechnol. Prog., 28, 1472-1477.
[Pavan 2012] Pavan, R.; Jain, S.; Shraddha, S.; Kumar, A. Properties and therapeutic application of bromelain: a review (2012), Biotechnol. Res. Int., 2012, 976203.
[Esti 2015] Esti, M.; Benucci, I.; Liburdi, K.; Garzillo, A. Immobilized pineapple stem bromelain activity in a wine-like medium: Effect of inhibitors (2015), Food Bioprod. Process., 93, 84-89.
[Rani 2015] Rani, A.; Venkatesu, P. Insights into the interactions between enzyme and co-solvents: stability and activity of stem bromelain (2015), Int. J. Biol. Macromol., 73, 189-201.
[Lopez-Garcia 2012] Lopez-Garcia, B.; Hernandez, M.; Segundo, B.S. Bromelain, a cysteine protease from pineapple (Ananas comosus) stem, is an inhibitor of fungal plant pathogens (2012), Lett. Appl. Microbiol., 55, 62-67.
[George 2014] George, S.; Bhasker, S.; Madhav, H.; Nair, A.; Chinnamma, M. Functional characterization of recombinant bromelain of Ananas comosus expressed in a prokaryotic system (2014), Mol. Biotechnol., 56, 166-174.
[Banks 2013] Banks, J.M.; Herman, C.T.; Bailey, R.C. Bromelain decreases neutrophil interactions with P-selectin, but not E-selectin, in vitro by proteolytic cleavage of P-selectin glycoprotein ligand-1 (2013), PLoS ONE, 8, e78988.
[Esti 2013] Esti, M.; Benucci, I.; Lombardelli, C.; Liburdi, K.; Garzillo, A. Papain from papaya (Carica papaya L.) fruit and latex: Preliminary characterization in alcoholic-acidic buffer for wine application (2013), Food Bioprod. Process., 91, 595-598.
[Al-Otaibi 2015] Al-Otaibi, W.R.; Virk, P.; Elobeid, M. Ameliorative potential of stem bromelain on lead-induced toxicity in Wistar rats (2015), Acta Biol. Hung., 66, 149-160 .
[Misran 2019] Misran, E.; Idris, A.; Mat Sarip, S.; Yaakob, H. Properties of bromelain extract from different parts of the pineapple variety Morris (2019), Biocatal. Agricult. Biotechnol., 18, 101095 .
[Manosroi 2017] Manosroi, W.; Chankhampan, C.; Manosroi, J.; Manosroi, A. In vitro anti-cancer activity comparison of the freeze-dried and spray-dried bromelain from pineapple stems (2017), Chiang Mai J. Sci., 44, 1407-1418 .
[Ramli 2018] Ramli, A.N.M.; Manas, N.H.A.; Hamid, A.A.A.; Hamid, H.A.; Illias, R.M. Comparative structural analysis of fruit and stem bromelain from Ananas comosus (2018), Food Chem., 266, 183-191 .
[Tap 2016] Tap, F.; Majid, F.; Khairudin, N. Structure prediction of stem bromelain from pineapples (Ananas comosus) using procaricain enzyme as a modelling template (2016), Int. J. Appl. Eng. Res., 11, 6109-6111 .
[Bhakuni 2019] Bhakuni, K.; Venkatesu, P. Does macromolecular crowding compatible with enzyme stem bromelain structure and stability? (2019), Int. J. Biol. Macromol., 131, 527-535 .
[Sao Paulo Barretto Miranda 2017] Sao Paulo Barretto Miranda, I.K.; Fontes Suzart Miranda, A.; Souza, F.V.; Vannier-Santos, M.A.; Pirovani, C.P.; Pepe, I.M.; Rodowanski, I.J.; Ferreira, K.T.; Mendes Souza Vaz, L.; de Assis, S.A. The biochemical characterization, stabilization studies and the antiproliferative effect of bromelain against B16F10 murine melanoma cells (2017), Int. J. Food Sci. Nutr., 68, 442-454 .
[Ghensi 2019] Ghensi, P.; Cucchi, A.; Bonaccorso, A.; Ferroni, L.; Gardin, C.; Mortellaro, C.; Zavan, B. In vitro effect of bromelain on the regenerative properties of mesenchymal stem cells (2019), J. Craniofac. Surg., 30, 1064-1067 .
[Kumar 2017] Kumar, P.; Jha, I.; Venkatesu, P.; Bahadur, I.; Ebenso, E. A comparative study of the stability of stem bromelain based on the variation of anions of imidazolium-based ionic liquids (2017), J. Mol. Liq., 246, 178-186 .